ATF3: innate immunity interactions
Curated in InnateDB. Organism: Homo sapiens.

- ASNS interacts with ATF3 (physical association; ASNS dna). chromatin immunoprecipitation assay, hepatocyte, hepatoma cell line, PMID 18840095
- ATF3 interacts with JUN (physical association). chromatin immunoprecipitation assay, epithelial cell, mammary epithelial cell line, PMID 27751807
- ATF3 interacts with JUNB (physical association; JUNB dna). chromatin immunoprecipitation assay, epithelial cell, mammary epithelial cell line, PMID 27751807
- ATF3 interacts with MMP13 (physical association; MMP13 dna). chromatin immunoprecipitation assay, epithelial cell, breast adenocarcinoma cell line, PMID 27751807
- ATF3 interacts with SLC11A1 (transcriptional regulation; SLC11A1 dna). pull down, myeloblast, promyelocytic leukemia cell line, PMID 21300803
- Complex of 3 interactors (physical association). anti bait coimmunoprecipitation, myeloblast, promyelocytic leukemia cell line, PMID 21300803
- Complex of 3 interactors (physical association; MMP13 dna). chromatin immunoprecipitation assay, epithelial cell, mammary epithelial cell line, PMID 27751807
- Complex of 4 interactors (physical association; SLC11A1 dna). chromatin immunoprecipitation assay, myeloblast, promyelocytic leukemia cell line, PMID 21300803
- ELAVL1 interacts with ATF3 (physical association; ATF3 rna). coimmunoprecipitation, fibroblast, lung cell line, PMID 19289500
- ELAVL1 interacts with ATF3 (transcriptional regulation; ATF3 rna). coimmunoprecipitation, hepatocyte, hepatoma cell line, PMID 16109718
- HNRNPD interacts with ATF3 (physical association; ATF3 rna). coimmunoprecipitation, hepatocyte, hepatoma cell line, PMID 16109718
- JUN interacts with ATF3 (physical association). coimmunoprecipitation, PMID 1827203; coimmunoprecipitation, PMID 10327051; affinity chromatography technology, PMID 14667575; affinity chromatography technology, PMID 20304822; affinity chromatography technology, PMID 8622660; anti bait coimmunoprecipitation, epithelial cell, mammary epithelial cell line, PMID 27751807
- MMP1 interacts with ATF3 (transcriptional regulation; MMP1 dna). chromatin immunoprecipitation assays, monocyte, peripheral blood mononuclear cell, PMID 18802113
- NFKB1 physically interacts with ATF3 (physical interaction). gst pull down, PMID 7692236